Candidate Homo sapiens genes, from OCR of the figure and alias matching: FTL, FTH1, SLC3A2, SLC7A11, GSR, GPX4

Caption: Main pathways and metabolic pathways of ferroptosis. Fe3+ enters cells through a series of transporters and catalyses lipid peroxidation via the Fenton reaction, leading to ferroptosis. System Xc- transports cysteine into cells while exporting glutamic acid, with the critical subunit SCL7A11 being regulated by the P53 gene. Cys is transformed into GSH within cells, and GPX4 facilitates the conversion of GSH into GSSG, while PLOOH, which is harmful, is converted into harmless PLOH. GSR helps GSSG undergo retransformation into GSH, and VDACs provide NADPH that is crucial to this process. Such a process effectively inhibits cell ferroptosis
Paper: Metal-related cell death and its application in pancreatic cancer. Chengchao Wang, et al. Expert Rev Mol Med. 2025;27(NA). PMC12671914, F1
Pathway figure: Main pathways and metabolic pathways of ferroptosis
